Regulon: FruR regulon
Organism: Thermotoga naphthophila RKU-10
Source: RegPrecise 3
Regulator type: Transcription factor
Regulation mode: repressor
Size: 6 genes in 1 operons
Method: comparative genomics reconstruction; positions are relative to the first gene's start codon
Biological process: Fructose utilization
Effector: Fructose-1-phosphate
Regulator family: DeoR
Regulator locus tag: Tnap_0927
Regulog: FruR - Thermotogales

Regulated operons:
Operon fruR-fruK-fruB-fruA-ptsH-ptsI
  Site: ATCATAATACGTCATAATCAGTCATGAACCGATCACAA at -61 (score 4.2)
  fruR (Tnap_0927): Predicted regulator of fructose utilization, DeoR family
  fruK (Tnap_0928): 1-phosphofructokinase (EC 2.7.1.56)
  fruB (Tnap_0929): PTS system, fructose-specific IIA component (EC 2.7.1.69)
  fruA (Tnap_0930): PTS system, fructose-specific IIB component (EC 2.7.1.69) / PTS system, fructose-specific IIC component (EC 2.7.1.69)
  ptsH (Tnap_0931): Phosphotransferase system, phosphocarrier protein HPr
  ptsI (Tnap_0932): Phosphoenolpyruvate-protein phosphotransferase of PTS system (EC 2.7.3.9)
